Participants:
- NK13650 B [NK13650 B(2−)]: CHEBI:231317; formula C25H30N6O12, charge -2; SMILES NC(=[NH2+])NCCC[C@@H]1NC(=O)/C(=C/c2ccc(O)c(OCC[C@H](NC(=O)C[C@](O)(CC(=O)[O-])C(=O)[O-])C(=O)[O-])c2)NC1=O
- S-adenosyl-L-methionine [S-adenosyl-L-methionine zwitterion]: CHEBI:59789; formula C15H23N6O5S, charge 1; SMILES C[S+](CC[C@H]([NH3+])C(=O)[O-])C[C@H]1O[C@@H](n2cnc3c(N)ncnc32)[C@H](O)[C@@H]1O
- NK13650 D [NK13650 D(2−)]: CHEBI:231318; formula C26H32N6O12, charge -2; SMILES COc1ccc(/C=C2\NC(=O)[C@H](CCCNC(N)=[NH2+])NC2=O)cc1OCC[C@H](NC(=O)C[C@](O)(CC(=O)[O-])C(=O)[O-])C(=O)[O-]
- S-adenosyl-L-homocysteine [S-adenosyl-L-homocysteine zwitterion]: CHEBI:57856; formula C14H20N6O5S, charge 0; SMILES Nc1ncnc2c1ncn2[C@@H]1O[C@H](CSCC[C@H]([NH3+])C(=O)[O-])[C@@H](O)[C@H]1O
- H(+) [hydron]: CHEBI:15378; formula H, charge 1; SMILES [H+]
Reaction SMILES (left to right): NC(=[NH2+])NCCC[C@@H]1NC(=O)/C(=C/C2=CC=C(O)C(OCC[C@H](NC(=O)C[C@](O)(CC(=O)[O-])C(=O)[O-])C(=O)[O-])=C2)NC1=O.C[S+](CC[C@H]([NH3+])C(=O)[O-])C[C@H]1O[C@@H](N2C=NC3=C2N=CN=C3N)[C@H](O)[C@@H]1O>>COC1=CC=C(/C=C2\NC(=O)[C@H](CCCNC(N)=[NH2+])NC2=O)C=C1OCC[C@H](NC(=O)C[C@](O)(CC(=O)[O-])C(=O)[O-])C(=O)[O-].NC1=NC=NC2=C1N=CN2[C@@H]1O[C@H](CSCC[C@H]([NH3+])C(=O)[O-])[C@@H](O)[C@H]1O.[H+]
Status: approved, chemically balanced.

Enzymes curated in Swiss-Prot (1 proteins, 1 organisms):
- Aspergillus thermomutatus (Neosartorya pseudofischeri): ankF, O-methyltransferase ankF (A0A397HK53; physiological direction left-to-right; experimental; PMID:36702957)

Literature: PMID:36702957

These participants make up RHEA:80259: NK13650 B + S-adenosyl-L-methionine = NK13650 D + S-adenosyl-L-homocysteine + H(+)
